Organism: multiple species (generic pathway)

Steps (the source gives no order; links and order are inferred where one step's product is used by another):

(1) Heterodimer association
Reaction: Gbeta5L + RGS9 => Complex (RGS9/Gbeta5L)
Location: cytosol
Where:
  Gbeta5L: family of Homo sapiens GNB5; Danio rerio gnb5a; Macaca mulatta GNB5; Mus musculus Gnb5; Pan troglodytes GNB5
  RGS9: family of Homo sapiens RGS9; Bos taurus RGS9; Canis lupus familiaris RGS9; Mus musculus Rgs9; Pan troglodytes RGS9
  Complex (RGS9/Gbeta5L) = complex of Gbeta5L, RGS9
Next: step 2

(2) Dissociation
Reaction: Complex (PDEgamma/Gtalpha) => Gtalpha + P + PDEgamma
Location: cytosol
Catalyst: Complex (RGS9/Gbeta5L)
Where:
  Complex (PDEgamma/Gtalpha) = complex of PDEgamma, Gtalpha {active}
  PDEgamma: family of Homo sapiens PDE6G; Bos taurus PDE6G; Canis lupus familiaris PDE6G; Danio rerio pde6gb; Gallus gallus PDE6G; Monodelphis domestica PDE6G; Mus musculus Pde6g; Ornithorhynchus anatinus PDE6G
  Gtalpha: family of Homo sapiens GNAT1; Bos taurus GNAT1; Danio rerio gnat1; Monodelphis domestica GNAT1; Mus musculus Gnat1; Pan troglodytes GNAT1; Rattus norvegicus Gnat1
Next: step 3, step 6

(3) Heterodimer association
Reaction: PDEgamma + PDEalphabeta {active} => Complex (PDEalphabeta/PDEgamma)
Location: cytosol
Where:
  PDEalphabeta: family of Homo sapiens PDE6B, PDE6A; Bos taurus PDE6B, PDE6A; Canis lupus familiaris PDE6B; Macaca mulatta PDE6B, PDE6A; Monodelphis domestica PDE6B; Mus musculus Pde6a, Pde6b; Ornithorhynchus anatinus PDE6A; Rattus norvegicus Pde6b, Pde6a
  Complex (PDEalphabeta/PDEgamma) = complex of PDEgamma, PDEalphabeta
Next: step 4

(4) Heterodimer association
Reaction: Gtalpha {active} + Complex (PDEalphabeta/PDEgamma) => Complex (PDEalphabeta/PDEgamma/ Gtalpha)
Location: cytosol
Where:
  Complex (PDEalphabeta/PDEgamma/ Gtalpha) = complex of PDEalphabeta, Gtalpha {active}, PDEgamma
Next: step 5

(5) Dissociation
Reaction: Complex (PDEalphabeta/PDEgamma/ Gtalpha) => Complex (PDEgamma/Gtalpha) + PDEalphabeta {active}
Location: cytosol
Next: step 10, step 3, step 2

(6) Heterodimer association
Reaction: Gtalpha + Complex (Gbeta/Ggamma) {active} => Complex (Gtalpha/Gbeta/ Ggamma)
Location: cytosol
Where:
  Complex (Gbeta/Ggamma) {active} = complex of Ggamma, Gbeta
  Ggamma: family of Homo sapiens GNG2, GNG4, GNG13, GNG5, GNGT2, GNGT1, GNG8, GNG3, GNG7, GNG10, GNG12; Bos taurus GNG5, GNGT1, GNG12, GNG8, GNG10, GNG2, GNGT2, GNG13, GNG7, GNG3, GNG4; Canis lupus familiaris GNG8, GNG3, GNG13, LOC119877015, A0A8I3PWP4, GNGT1; Danio rerio gngt2a, gng3, gng7; Gallus gallus GNG5, RCJMB04_22c19; Macaca mulatta GNG7, GNG5, GNG12, GNG4, GNG2, GNG13; Monodelphis domestica GNG13, GNG4, A0A5F8GE23, GNG8, GNG12, GNG3; Mus musculus Gng2, Gng13, Gngt2, Gng8, Gng10, Gng3, Gng12, Gng7, Gng5, Gng4, Gngt1; Ornithorhynchus anatinus GNG2, GNG5, GNG4, GNG7, GNG13; Pan troglodytes GNG12, GNG3, GNG4, GNG5, GNGT1, GNG10; Rattus norvegicus Gngt1, Gng7, Gng5, Gng8, Gng12, Gng3; Xenopus tropicalis gng2, gng3
  Gbeta: family of Homo sapiens GNB1, GNB4, GNB2; Arabidopsis thaliana GB1; Aspergillus nidulans FGSC A4 sfaD; Bos taurus GNB1, GNB4, GNB2; Branchiostoma floridae LOC118430472; Caenorhabditis elegans gpb-1; Canis lupus familiaris GNB1, GNB4; Cryptococcus deneoformans JEC21 CND03830; Danio rerio gnb1a, gnb1b, gnb4a; Dictyostelium discoideum gpbA; Dictyostelium purpureum DICPUDRAFT_93216; Drosophila melanogaster Gbeta76C; Gallus gallus GNB1, GNB4; Ixodes scapularis Gbeta13F; Macaca mulatta GNB4, GNB1; Monodelphis domestica GNB4, GNB1; Mus musculus Gnb1, Gnb4, Gnb2; Neurospora crassa OR74A gnb-1; Ornithorhynchus anatinus GNB1, GNB4; Pan troglodytes GNB4, GNB2; Rattus norvegicus Gnb1, Gnb2; Saccharomyces cerevisiae S288C STE4; Schizosaccharomyces pombe 972h- git5; Sclerotinia sclerotiorum 1980 UF-70 SS1G_03482
  Complex (Gtalpha/Gbeta/ Ggamma) = complex of Gbeta, Gtalpha, Ggamma
Next: step 7

(7) Heterodimer association
Reaction: Rhodopsin + Complex (Gtalpha/Gbeta/ Ggamma) => Complex (Rhodopsin/Gtalpha/ Gbeta/Ggamma)
Location: cytosol
Where:
  Rhodopsin: family of Homo sapiens RHO; Anopheles gambiae 1273498, 11175546, 4577366, 1282006, 11175487; Bos taurus RHO; Canis lupus familiaris RHO; Danio rerio rho; Drosophila melanogaster ninaE, Rh6, Rh2; Monodelphis domestica RHO; Mus musculus Rho; Ornithorhynchus anatinus RHO; Pan troglodytes RHO; Rattus norvegicus Rho
  Complex (Rhodopsin/Gtalpha/ Gbeta/Ggamma) = complex of Ggamma, Gtalpha, Gbeta, Rhodopsin
Next: step 8

(8) State transition
Reaction: Complex (Rhodopsin/Gtalpha/ Gbeta/Ggamma) => Complex (Rhodopsin/Gtalpha/ Gbeta/Ggamma/ Ligand) {active}
Location: cytosol
Activated by: Photon
Where:
  Complex (Rhodopsin/Gtalpha/ Gbeta/Ggamma/ Ligand) {active} = complex of Gbeta, Ggamma, Gtalpha, Rhodopsin, Ligand
Next: step 9

(9) Dissociation
Reaction: GTP + Complex (Rhodopsin/Gtalpha/ Gbeta/Ggamma/ Ligand) {active} => Gtalpha {active} + Complex (Gbeta/Ggamma) {active} + Complex (Ligand/Rhodopsin) {active} + GDP
Location: cytosol
Where:
  Complex (Ligand/Rhodopsin) {active} = complex of Ligand, Rhodopsin
Next: step 14, step 17, step 4, step 6

(10) State transition
Reaction: cGMP => 5-GMP
Location: cytosol
Catalyst: PDEalphabeta {active}

(11) State transition
Reaction: Recoverin => Recoverin {active}
Location: cytosol
Catalyst: Ca2+
Where:
  Recoverin: family of Homo sapiens RCVRN; Bos taurus RCVRN; Mus musculus Rcvrn; Pan troglodytes RCVRN; Rattus norvegicus Rcvrn
Next: step 13

(12) State transition
Reaction: Calmodulin => Calmodulin {active}
Location: cytosol
Catalyst: Ca2+
Where:
  Calmodulin: family of Homo sapiens CALM1, CALML3; Arabidopsis thaliana CAM7; Bos taurus CALM3; Branchiostoma floridae LOC118411306, LOC118427664; Caenorhabditis briggsae A0AAE9CZ65; Caenorhabditis elegans cmd-1; Ciona intestinalis F6T2A6; Danio rerio calm1a; Dictyostelium discoideum calA; Drosophila melanogaster Cam; Gallus gallus CALM; Leishmania major LMJF_09_0910; Monodelphis domestica A0A5F8GK67; Monosiga brevicollis MONBRDRAFT_11217; Mus musculus Calm3, Calml3; Mycosarcoma maydis UMAG_03910; Nematostella vectensis NEMVEDRAFT_v1g88970, NEMVEDRAFT_v1g188289, NEMVEDRAFT_v1g239788; Oryza sativa Japonica Group CAM1-1, CAM2; Physcomitrium patens LOC112288078, LOC112291630; Puccinia graminis f. sp. tritici CRL 75-36-700-3 PGTG_11337; Rattus norvegicus Calml3, Calm1; Strongylocentrotus purpuratus LOC591003; Trichoplax adhaerens TRIADDRAFT_37105
Next: step 13

(13) State transition
Reaction: Rhodopsin kinase => Rhodopsin kinase {active}
Location: cytosol
Catalyst: Calmodulin {active} | Recoverin {active}
Where:
  Rhodopsin kinase: family of Homo sapiens GRK1; Bos taurus GRK1; Caenorhabditis elegans grk-2; Danio rerio grk1a; Drosophila melanogaster Gprk1; Macaca mulatta GRK1; Mus musculus Grk1; Rattus norvegicus Grk1
Next: step 14

(14) State transition
Reaction: ATP + Complex (Ligand/Rhodopsin) {active} => ADP + Rhodopsin
Location: cytosol
Catalyst: Rhodopsin kinase {active}
Next: step 15

(15) Heterodimer association
Reaction: Rhodopsin + Arrestin => Complex (Rhodopsin/Arrestin)
Location: cytosol
Where:
  Complex (Rhodopsin/Arrestin) = complex of Arrestin, Rhodopsin

(16) State transition
Reaction: Phosducin {active} => Phosducin
Location: cytosol
Catalyst: PKA {active}
Where:
  Phosducin: family of Homo sapiens PDC; Bos taurus PDC; Canis lupus familiaris PDC; Mus musculus Pdc; Pan troglodytes PDC; Rattus norvegicus Pdc
  PKA: family of Homo sapiens PRKACB, PRKACG, PRKACA; Anopheles gambiae AGAP001384; Bos taurus PRKACB, PRKACA; Caenorhabditis elegans F47F2.1; Canis lupus familiaris PRKACA; Danio rerio prkacab, prkacbb; Drosophila melanogaster Pka-C1; Macaca mulatta PRKACB, PRKACA, PRKACG; Monodelphis domestica PRKACA; Mus musculus Prkaca, Prkacb; Pan troglodytes PRKACG, PRKACB, PRKACA; Rattus norvegicus Prkaca, Prkacb
Next: step 17

(17) State transition
Reaction: Complex (Gbeta/Ggamma) {active} => Complex (Gbeta/Ggamma)
Location: cytosol
Regulated by: Phosducin
Where:
  Complex (Gbeta/Ggamma) = complex of Gbeta, Ggamma

(18) State transition
Reaction: cGMP-gated ion channel => cGMP-gated ion channel {active}
Location: cytosol
Regulated by: cGMP
Where:
  cGMP-gated ion channel: family of Homo sapiens CNGA3, CNGB3, CNGA1, CNGB1; Bos taurus CNGA3, CNGA1, CNGB1; Canis lupus familiaris CNGA1; Gallus gallus CNGA1; Macaca mulatta CNGA3, CNGB3, CNGA1, ZNF319; Mus musculus Cnga1, Cnga3, Cngb3; Pan troglodytes CNGB3; Rattus norvegicus Cngb1, Cnga3, Cnga1
Next: step 19

(19) Transport
Reaction: Na+ => Na+ [cytosol]
Activated by: cGMP-gated ion channel {active} [cytosol]

Genes (33): CALM1, CALML3, CNGA1, CNGA3, CNGB1, CNGB3, GNAT1, GNB1, GNB2, GNB4, GNB5, GNG10, GNG12, GNG13, GNG2, GNG3, GNG4, GNG5, GNG7, GNG8, GNGT1, GNGT2, GRK1, PDC, PDE6A, PDE6B, PDE6G, PRKACA, PRKACB, PRKACG, RCVRN, RGS9, RHO

Pathway: Heterotrimeric G-protein signaling pathway-rod outer segment phototransduction
PANTHER Pathway P00028

Outcomes:
- Glutamate release: activated by: Na+

Phototransduction in the rod outer segment is mediated by a G-protein signaling pathway delineated by the photon-activated heptahelical transmembrane receptor Rhodopsin and its downstream heterotrimeric G-protein, Transducin. Rhodopsin's activation of Transducin alpha promotes the catalytic activity of Phosphodiesterase. The resultant decrease in cGMP forces cGMP-gated ion channels to close, intracellular sodium levels fall (hyperpolarization) and glutamate release at the synapse ceases, thus activating neighboring neurons, effectively propagating and amplifying the visual signal. Numerous proteins serve to modulate the pathway's level of amplification and also serve to dampen the signal's duration.
Medline=11008492
Medline=11152756
Medline=11826267
Medline=11909550
PMID: 11008492
PMID: 11152756
PMID: 11826267
PMID: 11909550